2'-hydroxy 3,6,7,4'-tetramethylquercetagetin 3'-O-beta-D-glucoside (cpd32046) in ModelSEED biochemistry

formula C25H28O14, charge 0, mass 552.488; SMILES COc1ccc(-c2oc3cc(OC)c(OC)c(O)c3c(=O)c2OC)c(O)c1O[C@@H]1O[C@H](CO)[C@@H](O)[C@H](O)[C@H]1O; InChIKey HNOSSZATPSNVHD-RQQNTYHUSA-N

MetaCyc CPD-14863

Formed in:
- UDP-glucose + 2'-hydroxy 3,6,7,4'-tetramethylquercetagetin => UDP + H+ + 2'-hydroxy 3,6,7,4'-tetramethylquercetagetin 3'-O-beta-D-glucoside (rxn42367)
Consumed in:
- S-Adenosyl-L-methionine + 2'-hydroxy 3,6,7,4'-tetramethylquercetagetin 3'-O-beta-D-glucoside <=> S-Adenosyl-homocysteine + H+ + 3,6,7,2',4'-pentamethylquercetagetin 3'-O-beta-D-glucoside (rxn44690)